GPSM1 (G-protein signaling modulator 1)
Signalling relations curated in SPIKE. Organism: Homo sapiens.

Interacts with: CCDC158 (Y2H) [PMID 16189514]; DAZAP2 (IP) [PMID 16189514, 16713569]; TRIP13 (IP) [PMID 16189514]; USHBP1 (IP) [PMID 16713569]; ZBED1 (IP) [PMID 16189514, 16713569]